Category: Symmetric Diabetic Proximal Motor Neuropathy
Organism: Homo sapiens
Source: DisGeNet, disease

Members (14):
CASP3, CAT, CHRM2, GRM5, HGF, INSR, LEPR, MME, MMP2, MMP9, NTF3, SGK1, TGFB1, TLR4